Organism: Homo sapiens
EC: 3.4.22.-
Location: Cytoplasmic vesicle; secretory vesicle; acrosome
General function: Involved in calcium-dependent cysteine-type endopeptidase activity
Specific function: Calcium-regulated non-lysosomal thiol-protease which catalyzes limited proteolysis of substrates involved in cytoskeletal remodeling and signal transduction
Domains: Calpain_III (PF01067), Peptidase_C2 (PF00648)

## Associated metabolites
Calcium

## Gene Ontology
Component: intracellular; cell part
Function: cation binding; calcium-dependent cysteine-type endopeptidase activity; cysteine-type endopeptidase activity; endopeptidase activity; peptidase activity, acting on l-amino acid peptides; peptidase activity; calcium ion binding; hydrolase activity; catalytic activity; binding; metal ion binding; ion binding
Process: macromolecule metabolic process; metabolic process; protein metabolic process; proteolysis

## References
PMID 14574404, PMID 14702039, PMID 15489334, PMID 10409436

Protein: Calpain-11 (gene CAPN11, UniProt Q9UMQ6, HMDBP07540, locus 6p12); also called CANP 11, Calcium-activated neutral proteinase 11